Gut microbiota involved in the development of AIH
Interacting roles of gut microbiota and T cells in the development of autoimmune hepatitis. Qingwei Wu, et al. Front Immunol. 2025;16(NA). PMC12146343, F1

Mechanisms of gut microbiota involved in the development of AIH. Translocation of gut microbiota, alterations in microbial metabolism, and the destabilization of immune homeostasis play crucial roles in the development of AIH. Dysbiosis in the gut microbiome leads to changes in metabolic products and breaks tight junctions of the intestinal barrier. Gut microbiota migrates to the liver and exacerbates hepatic inflammation. Alterations in microbial metabolites stimulate ERK and mTOR, activating the NF-κB signaling pathway, which triggers the expression of inflammatory cytokines and enhances the response of immune cells. Changes in the gut microbiome and its metabolites disrupt the balance among immune cells such as Treg, Th17, Th1, Th2, TFH, and TFR. AIH, autoimmune hepatitis; ERK, extracellular regulated protein kinases; mTOR, mammalian target of rapamycin; NF-kB, nuclear factor-kappa B; Treg, regulatory T; Th17, T helper 17; Th1, T helper 1; Th2, T helper 2; TFH, follicular helper T; TFR, follicular regulatory T; LPS, lipopolysaccharide; SCFAs, short-chain fatty acids; AHR, arylhydrocarbon receptor; BCAA, branched-chain amino acids; TLR4, toll-like receptor 4

Candidate Homo sapiens genes, from OCR of the figure and alias matching: TLR4, AHR, MTOR
